Organism: Homo sapiens
Category: Metabolic

Description
Meprobamate is a drug that is not metabolized by the human body as determined by current research and biotransformer analysis. Meprobamate passes through the liver and is then excreted from the body mainly through the kidney.

Proteins
Solute carrier organic anion transporter family member 1B1 (SLCO1B1, Q9Y6L6)

Compounds and other labels in the diagram
Liver; Meprobamate

References
PMID 29126136, PMID 10358072, PMID 10601278, PMID 10644574

Pathway: Meprobamate Drug Metabolism (SMP0130928, PW132596)